Organism: Rhodopseudomonas palustris (strain BisA53)

Member: Fructose-1,6-bisphosphatase class 1, gene fbp (RPE_2682), UniProt Q07N65, EC 3.1.3.11
  beta-D-fructose 1,6-bisphosphate + H2O = beta-D-fructose 6-phosphate + phosphate [RHEA:11064]
  Cofactors: Mg(2+)
  Location: Cytoplasm
  Evidence for the pathway: by sequence model

Pathway: Calvin cycle (carbohydrate biosynthesis) in Rhodopseudomonas palustris (strain BisA53).
